Protoporphyrin-IX biosynthesis in Brucella suis (strain ATCC 23445 / NCTC 10510)

Class: Porphyrin-containing compound metabolism

Sub-pathway: coproporphyrinogen-III from 5-aminolevulinate
Step 2 of 4: Porphobilinogen deaminase, gene hemC (BSUIS_A1727), UniProt B0CID9, EC 2.5.1.61
  4 porphobilinogen + H2O = hydroxymethylbilane + 4 NH4(+) [RHEA:13185]
  Cofactors: dipyrromethane
  Function: Tetrapolymerization of the monopyrrole PBG into the hydroxymethylbilane pre-uroporphyrinogen in several discrete steps.
  Evidence for the pathway: by sequence model
Step 4 of 4: Uroporphyrinogen decarboxylase, gene hemE (BSUIS_A1907), UniProt B0CJG6, EC 4.1.1.37
  uroporphyrinogen III + 4 H(+) = coproporphyrinogen III + 4 CO2 [RHEA:19865]
  Location: Cytoplasm
  Evidence for the pathway: by sequence model
